RABGAP1L (Homo sapiens): relations recorded in Comparative Toxicogenomics Database
Gene-to-gene relations here were derived automatically, often by joining two papers through a shared chemical. They need not mean that one gene acts on the other.

RABGAP1L has its expression controlled by NOG [PMID 27188386].
RABGAP1L is affected by (-)-epigallocatechin 3-gallate [PMID 22079256]; 17beta-estradiol [PMID 14699072, 23019147]; 2,3,7,8-tetrachlorodibenzodioxine [PMID 21632981, 34747641]; Aflatoxin B2 alpha [PMID 30157460]; Arsenic [PMID 25304211]; CGP 52608 [PMID 28238834]; Delta(9)-tetrahydrocannabinol [PMID 16597638]; O-methyleugenol [PMID 32234424]; Resveratrol [PMID 25888808]; aflatoxin B1 [PMID 19770486, 20106945, 21632981, 21641981, 22100608, 27153756 and 1 more]; all-trans-retinoic acid [PMID 23724009]; aristolochic acid A [PMID 33212167]; belinostat [PMID 26272509, 27188386]; benzo[a]pyrene [PMID 15034205, 19770486, 20064835, 20106945, 20713471, 21632981 and 6 more]; benzo[a]pyrene diol epoxide I [PMID 20382639, 26238291]; benzoates [PMID 29472718]; bisphenol A [PMID 31601247]; calcitriol [PMID 16002434]; carbamazepine [PMID 25979313]; cisplatin [PMID 22023808, 27594783]; copper(II) sulfate [PMID 19549813]; cyclosporin A [PMID 25562108]; diuron [PMID 21551480, 35967413]; dorsomorphin [PMID 27188386]; doxorubicin [PMID 29803840].
RABGAP1L is affected by entinostat [PMID 26272509, 27188386]; ethyl methanesulfonate [PMID 23649840]; fluvastatin [PMID 16996129]; formaldehyde [PMID 23649840]; fulvestrant [PMID 31601247]; hydrogen peroxide [PMID 18951874]; hydroquinone [PMID 31256213]; lead(0) [PMID 28903495]; methyl methanesulfonate [PMID 23649840]; methylmercury chloride [PMID 28001369]; ozone [PMID 35430440]; p-chloromercuribenzoic acid [PMID 27188386]; panobinostat [PMID 26272509, 27188386]; paracetamol [PMID 21420995]; potassium chromate [PMID 22079256]; quercetin [PMID 21632981]; quinolin-8-ol [PMID 21632981]; sodium arsenite [PMID 21925251]; sunitinib [PMID 31533062]; temozolomide [PMID 31758290]; tert-butyl hydroperoxide [PMID 15336504]; trichostatin A [PMID 15901671, 24935251, 26272509, 27188386]; valproic acid [PMID 15901671, 17292431, 24935251, 25979313, 26272509, 27188386]; vorinostat [PMID 27188386]; zebularine [PMID 19194470].
RABGAP1L is affected by zoledronic acid [PMID 16996129, 28871336].
RABGAP1L is in a complex with RORA.